anandamide (Homo sapiens): relations recorded in Recon X
These relations were computed from reaction records, so a cited paper may support only one of the underlying steps.

anandamide is produced from arachidonate [PMID 11585048, 12023533, 12060782]; ethanolaminium(1+) [PMID 11585048, 12023533, 12060782].
anandamide is used to produce arachidonate [PMID 10610717, 11585048, 12023533, 12060782, 15655246, 17015445 and 1 more]; ethanolaminium(1+) [PMID 11585048, 12023533, 12060782].